Pathway figure: An Update of Immunohistochemistry in Hepatocellular Carcinoma
Paper: An Update of Immunohistochemistry in Hepatocellular Carcinoma. Bingyu Li, et al. Diagnostics (Basel). 2025 Sep;15(17). PMC12428263, F2
Text mining of the figure suggests these Homo sapiens genes: AFP, ARG1, CD34, GPC3, CRP

Caption: IHC diagnostic pathway for HCC
